Pathway figure: Reconstruction of methanotrophic and central metabolism pathways in USCA.The methanotrophy‐related pathways are highlighted in teal
Paper: Unravelling the Identity, Metabolic Potential and Global Biogeography of the Atmospheric Methane‐Oxidizing Upland Soil Cluster α. Jennifer Pratscher, et al. Environ Microbiol. 2018 Mar;20(3):1016-1029. PMC6849597, F4

Caption: Reconstruction of methanotrophic and central metabolism pathways in USCα.The methanotrophy‐related pathways are highlighted in teal. Abbreviations: CoA, coenzyme A; ED pathway, Entner‐Doudoroff Pathway; EPS/CPS, exopolysaccharides/capsular polysaccharides; fae, formaldehyde activating enzyme; FDH, formate dehydrogenase; GOGAT, glutamate synthase; GSI, glutamine synthetase; H4F, tetrahydrofolate; H4MPT, tetrahydromethanopterin; MDH, methanol dehydrogenase; NaR, nitrate reductase; NiR, Nitrite reductase; PHB, polyhydroxybutyrate; Pi, inorganic phosphate; pMMO, particulate methane monooxygenase; TCA cycle, tricarboxylic acid cycle.
